Reaction: L-Leucine + alpha-Ketovaline <-> L-Valine + 4-Methyl-2-oxopentanoate (SABIO-RK)

Homo sapiens: branched-chain-amino-acid transaminase (EC 2.6.1.42), BCAT2 (O15382). Source: Roles for cysteine residues in the regulatory CXXC motif of human mitochondrial branched chain aminotransferase enzyme (PMID 15182179).
  L-Leucine + alpha-Ketovaline => 4-Methyl-2-oxopentanoate + L-Valine; recombinant; pH 7.8, 37 °C; concentration(L-Leucine) 0 to 0.002 M, kcat 194 s^-1, concentration(alpha-Ketovaline) 0.002 M, Km(L-Leucine) 0.0008 ± 2e-05 M
  alpha-Ketovaline + L-Leucine => L-Valine + 4-Methyl-2-oxopentanoate
  alpha-Ketovaline + L-Leucine => 4-Methyl-2-oxopentanoate + L-Valine
  L-Leucine + alpha-Ketovaline => L-Valine + 4-Methyl-2-oxopentanoate
Rattus norvegicus: branched-chain-amino-acid transaminase (EC 2.6.1.42), Bcat1 (P54690). Source: Role of branched-chain aminotransferase isoenzymes and gabapentin in neurotransmitter metabolism (PMID 9681479).
  L-Leucine + alpha-Ketovaline => L-Valine + 4-Methyl-2-oxopentanoate; tissue brain; inhibited by Gabapentin; rate law Competitive inhibition; pH 7, 37 °C; Ki(Gabapentin) 0.00067 ± 0.00014 M, Km(L-Leucine) 0.00057 ± 0.0001 M, concentration(alpha-Ketovaline) 6e-05 M